Salvage pathway of ATP in Helicobacter pylori 26695
Subsystem of iIT341, a genome-scale metabolic model of Helicobacter pylori 26695. It holds 3 reactions and 2 genes.

1. Purine-nucleoside phosphorylase (Adenosine) (PUNP1), EC 2.4.2.1
   Adenosine + Phosphate <=> Adenine + Alpha-D-Ribose 1-phosphate  (cytosol)
   Genes: HP1178

2. Adenine phosphoribosyltransferase (ADPT), EC 2.4.2.8, 2.4.2.7
   Adenine + 5-Phospho-alpha-D-ribose 1-diphosphate => AMP + Diphosphate  (cytosol)
   Genes: HP0572

3. Purine-nucleoside phosphorylase (Deoxyadenosine) (PUNP2), EC 2.4.2.1
   Deoxyadenosine + Phosphate <=> 2-Deoxy-D-ribose 1-phosphate + Adenine  (cytosol)
   Genes: HP1178

Genes: HP0572, HP1178